Calcium and Glycolysis Mediate Multiple Bursting Modes in Pancreatic Islets (CellML model, repository biosimulations/biosimulations-physiome)

Publication: PMID 15347584

This model has been rebuilt and coded by translating the authors original XPPAUT.ode file, which can be found at http://www.math.fsu.edu/~bertram/software/islet/BJ_04a.ode. This file runs in PCEnv and COR and produces the expected output. This model has been parameterised for the 'glycolytic bursting' model. Some equations have inconsistent magnitudes due to the fact that time is defined in milliseconds, yet flux is defined in micromolar per second.
ABSTRACT: Pancreatic islets of Langerhans produce bursts of electrical activity when exposed to stimulatory glucose levels. These bursts often have a regular repeating pattern, with a period of 10-60 s. In some cases, however, the bursts are episodic, clustered into bursts of bursts, which we call compound bursting. Consistent with this are recordings of free Ca2+ concentration, oxygen consumption, mitochondrial membrane potential, and intraislet glucose levels that exhibit very slow oscillations, with faster oscillations superimposed. We describe a new mathematical model of the pancreatic beta-cell that can account for these multimodal patterns. The model includes the feedback of cytosolic Ca2+ onto ion channels that can account for bursting, and a metabolic subsystem that is capable of producing slow oscillations driven by oscillations in glycolysis. This slow rhythm is responsible for the slow mode of compound bursting in the model. We also show that it is possible for glycolytic oscillations alone to drive a very slow form of bursting, which we call "glycolytic bursting." Finally, the model predicts that there is bistability between stationary and oscillatory glycolysis for a range of parameter values. We provide experimental support for this model prediction. Overall, the model can account for a diversity of islet behaviors described in the literature over the past 20 years.
Calcium and Glycolysis Mediate Multiple Bursting Modes in Pancreatic Islets, Richard Bertram, Leslie Satin, Min Zhang, Paul Smolen, and Arthur Sherman, 2004, Biophysical Journal, 87, 3074-3087. PubMed ID: 15347584

Component membrane
  values: V = -60 millivolt, Cm = 5300 femtoF, gK = 2700 picoS, n = 0, gKCa = 100 picoS, kd = 0.5 micromolar, gCa = 1000 picoS, VCa = 25 millivolt, taun = 20 millisecond
  d(V)/dtime = (-(IK + ICa + IKCa + IKATP)) / Cm
  IK = gK * n * (V - VK)
  IKCa = gKCa / (1 + (kd / c)^2) * (V - VK)
  ICa = gCa * minf * (V - VCa)
  minf = 1 / (1 + exp((-(20 + V)) / 12))
  ninf = 1 / (1 + exp((-(16 + V)) / 5))
  d(n)/dtime = (ninf - n) / taun
Component calcium_handling
  values: c = 0.1 micromolar, cer = 185 micromolar, fcyt = 0.01, fer = 0.01, sigmaV = 31, pleak = 0.0002 first order rate constant, Kserca = 0.4 first order rate constant, lambdaer = 1, epser = 1, alpha = 4.5e-06 micromolar per femtoA millisecond, kpmca = 0.2 first order rate constant
  d(c)/dtime = fcyt * (Jmem + Jer)
  d(cer)/dtime = (-fer) * sigmaV * Jer
  Jserca = Kserca * c
  Jleak = pleak * (cer - c)
  Jer = epser * (Jleak - Jserca) / lambdaer
  Jmem = -(alpha * ICa + kpmca * c)
Component glycolysis
  values: Rgk = 0.2 per second, atot = 3000 micromolar, pfkbas = 0.06, lambda = 0.005, g6p = 200 micromolar, fbp = 40 micromolar
  f6p = 0.3 * g6p
  rgpdh = 0.2 * sqrt(fbp / 1)
  d(fbp)/dtime = lambda * (pfk / 1 - 0.5 * rgpdh)
  d(g6p)/dtime = lambda * (Rgk * 1 - pfk / 1)
Component pfk
  values: bottom1 = 1, topa1 = 0, k1 = 30 micromolar, k2 = 1 micromolar, k3 = 50000 micromolar, k4 = 1000 micromolar, cat = 2, famp = 0.02, fatp = 20, ffbp = 0.2, fbt = 20, fmt = 20
  pfk = 1 * (pfkbas * cat * topa16 + cat * topb) / bottom16
  weight2 = atp^2 / (k4 * 1)
  topa2 = topa1
  bottom2 = bottom1 + weight2
  weight3 = f6p^2 / (k3 * 1)
  topa3 = topa2 + weight3
  bottom3 = bottom2 + weight3
  weight4 = (f6p * atp)^2 / (fatp * k3 * k4 * 1^2)
  topa4 = topa3 + weight4
  bottom4 = bottom3 + weight4
  weight5 = fbp / k2
  topa5 = topa4
  bottom5 = bottom4 + weight5
  weight6 = fbp * atp^2 / (k2 * k4 * fbt * 1)
  topa6 = topa5
  bottom6 = bottom5 + weight6
  weight7 = fbp * f6p^2 / (k2 * k3 * ffbp * 1)
  topa7 = topa6 + weight7
  bottom7 = bottom6 + weight7
  weight8 = fbp * f6p^2 * atp^2 / (k2 * k3 * k4 * ffbp * fbt * fatp * 1^2)
  topa8 = topa7 + weight8
  bottom8 = bottom7 + weight8
  weight9 = amp / k1
  topa9 = topa8
  bottom9 = bottom8 + weight9
  weight10 = amp * atp^2 / (k1 * k4 * fmt * 1)
  topa10 = topa9
  bottom10 = bottom9 + weight10
  weight11 = amp * f6p^2 / (k1 * k3 * famp * 1)
  topa11 = topa10 + weight11
  bottom11 = bottom10 + weight11
  weight12 = amp * f6p^2 * atp^2 / (k1 * k3 * k4 * famp * fmt * fatp * 1^2)
  topa12 = topa11 + weight12
  bottom12 = bottom11 + weight12
  weight13 = amp * fbp / (k1 * k2)
  topa13 = topa12
  bottom13 = bottom12 + weight13
  weight14 = amp * fbp * atp^2 / (k1 * k2 * k4 * fbt * fmt * 1)
  topa14 = topa13
  bottom14 = bottom13 + weight14
  weight15 = amp * fbp * f6p^2 / (k1 * k2 * k3 * ffbp * famp * 1)
  topa15 = topa14
  bottom15 = bottom14 + weight15
  topb = weight15
  weight16 = amp * fbp * f6p^2 * atp^2 / (k1 * k2 * k3 * k4 * ffbp * famp * fbt * fmt * fatp * 1^2)
  topa16 = topa15 + weight16
  bottom16 = bottom15 + weight16
Component KATP
  values: VK = -75 millivolt, gkatpbar = 27000 picoS, kdd = 17, ktd = 26, ktt = 1
  mgadp = 0.165 * adp
  adp3m = 0.135 * adp
  atp4m = 0.05 * atp
  topo = 0.08 * (1 + 2 * mgadp / (kdd * 1)) + 0.89 * (mgadp / (kdd * 1))^2
  bottomo = (1 + mgadp / (kdd * 1))^2 * (1 + adp3m / (ktd * 1) + atp4m / (ktt * 1))
  katpo = topo / bottomo
  IKATP = gkatpbar * katpo * (V - VK)
Component nucleotides
  values: adp = 780 micromolar, taua = 300000, r1 = 0.35 micromolar, r = 1, vg = 2.2, kg = 10 flux
  d(adp)/dtime = (atp - adp * exp(fback * (1 - c / r1))) / (taua * 1)
  fback = r + y
  y = vg * rgpdh / (kg + rgpdh)
  atp = 0.5 * (atot - adp + rad * 1)
  amp = adp * adp / atp
  ratio = atp / adp
  rad = sqrt((adp - atot)^2 - 4 * adp^2) / 1